Left side:
- (3E,5S)-3-[(2E,4E,8S,10E,12Z)-1-hydroxy-4,8-dimethyltetradeca-2,4,10,12-tetraen-1-ylidene]-5-[(4-hydroxyphenyl)methyl]pyrrolidine-2,4-dione [(2E,4E,8S,10E,12Z)-1-[(3E,5S)-5-[(4-hydroxyphenyl)methyl]-2,4-dioxopyrrolidin-3-ylidene]-4,8-dimethyltetradeca-2,4,10,12-tetraen-1-olate]: CHEBI:155890; formula C27H32NO4, charge -1; SMILES C/C=C\C=C\C[C@@H](C)CC/C=C(C)/C=C/C([O-])=C1\C(=O)N[C@@H](Cc2ccc(O)cc2)C1=O
- reduced [NADPH--hemoprotein reductase]: GENERIC:11964; reactive part FMNH2 (CHEBI:57618)
- O2 [dioxygen]: CHEBI:15379; formula O2, charge 0; SMILES O=O
Right side:
- 3-[(2E,4E,8S,10E,12Z)-4,8-dimethyltetradeca-2,4,10,12-tetraenoyl]-4-hydroxy-5-(4-hydroxyphenyl)-1,2-dihydropyridin-2-one: CHEBI:155889; formula C27H31NO4, charge 0; SMILES C/C=C\C=C\C[C@@H](C)CC/C=C(C)/C=C/C(=O)c1c(O)c(-c2ccc(O)cc2)c[nH]c1=O
- oxidized [NADPH--hemoprotein reductase]: GENERIC:11965; reactive part FMN (CHEBI:58210)
- 2 x H2O [water]: CHEBI:15377; formula H2O, charge 0; SMILES O
Reaction SMILES (left to right): C/C=C\C=C\C[C@@H](C)CC/C=C(C)/C=C/C([O-])=C1\C(=O)N[C@@H](CC2=CC=C(O)C=C2)C1=O.CC1=C(C)C=C2C(=C1)NC1=C(NC(=O)NC1=O)N2C[C@H](O)[C@H](O)[C@H](O)COP(=O)([O-])[O-].O=O>>C/C=C\C=C\C[C@@H](C)CC/C=C(C)/C=C/C(=O)C1=C(O)C(C2=CC=C(O)C=C2)=CNC1=O.CC1=C(C)C=C2C(=C1)/N=C1/C(=O)[N-]C(=O)N=C1N2C[C@H](O)[C@H](O)[C@H](O)COP(=O)([O-])[O-].[H]O[H].[H]O[H]
Status: approved, chemically balanced.

Enzymes curated in Swiss-Prot (3 proteins, 3 organisms):
- Neonectria sp. (strain DH2): iliC, Cytochrome P450 monooxygenase iliC (P0DO32; physiological direction left-to-right; experimental; PMID:31216742)
- Talaromyces variabilis (Penicillium variabile): iccC, Cytochrome P450 monooxygenase iccC (A0A482NAF7; physiological direction left-to-right; experimental; PMID:30905148)
- Trichoderma reesei (strain QM6a) (Filamentous fungus) (Hypocrea jecorina): iliC, Cytochrome P450 monooxygenase iliC (G0REX9; physiological direction left-to-right; experimental; PMID:34947016)

Literature: PMID:30905148

These participants make up RHEA:64552: (3E,5S)-3-[(2E,4E,8S,10E,12Z)-1-hydroxy-4,8-dimethyltetradeca-2,4,10,12-tetraen-1-ylidene]-5-[(4-hydroxyphenyl)methyl]pyrrolidine-2,4-dione + reduced [NADPH--hemoprotein reductase] + O2 = 3-[(2E,4E,8S,10E,12Z)-4,8-dimethyltetradeca-2,4,10,12-tetraenoyl]-4-hydroxy-5-(4-hydroxyphenyl)-1,2-dihydropyridin-2-one + oxidized [NADPH--hemoprotein reductase] + 2 H2O
